# 10-epi-juneol synthase
EC 4.2.3.172
Class: Lyases > Carbon-oxygen lyases > Acting on phosphates
Systematic name: (2E,6E)-farnesyl-diphosphate diphosphate-lyase (cyclizing, 10-epi-juneol-forming)

## Reaction
(2E,6E)-farnesyl diphosphate + H2O = 10-epi-juneol + diphosphate

## Reactions in KEGG
trans,trans-Farnesyl diphosphate + H2O <=> 10-epi-Juneol + Diphosphate (R11837)

## Substrates
(2E,6E)-farnesyl diphosphate; H2O

## Products
10-epi-juneol; diphosphate

## Comment
Isolated from the plant Inula hupehensis. The enzyme also gives gives tau-cadinol and traces of other terpenoids, see EC 4.2.3.173, tau-cadinol synthase.

## History
EC 4.2.3.172 created 2017

## References
Gou JB et al. Molecular cloning and functional analysis of a 10-epi-junenol synthase from Inula hupehensis. Plant Physiol Biochem 106:288-94 (2016) PMID:27231873
